Glycan: (Glc)2 (LRha)3
KEGG glycan G07133

Properties
- Mass: 780.7
- Composition: (Glc)2 (LRha)3

Cross-references
- CCSD
- GlyTouCan: G02265OW
- JCGGDB: JCGG-STR012979
